Curated chemical-gene interactions, Comparative Toxicogenomics Database
Organism: organism not stated

The compound results in decreased activity of protein:
- CTSK (PMID 21312264)

Compound: ONO-5334 (MeSH C560865)
